High-throughput cluster 377
Organism: Saccharomyces cerevisiae S288C
Source: YHTP2008, clusters from affinity purification and mass spectrometry

Subunits:
YGR130C
YMR031C